# Valproic acid + NADPH + H+ + Oxygen <=> 4-Hydroxyvalproic acid + NADP+ + H2O
KEGG reaction R08325

Equation:
Valproic acid + NADPH + H+ + Oxygen <=> 4-Hydroxyvalproic acid + NADP+ + H2O

Compounds:
- H2O (C00001, H2O)
- NADPH (C00005, C21H30N7O17P3)
- NADP+ (C00006, C21H29N7O17P3)
- Oxygen (C00007, O2)
- H+ (C00080, H)
- Valproic acid (C07185, C8H16O2)
- 4-Hydroxyvalproic acid (C16649, C8H16O3)

Substrate-product pairs:
- NADPH / NADP+ (RC00001)
- Valproic acid / 4-Hydroxyvalproic acid (RC01710)

Pathways:
- Drug metabolism - cytochrome P450 (map00982)

Enzymes:
- (EC 1.14.14.-)

Orthologs:
- cytochrome P450 family 2 subfamily A6 (CYP2A6, K17683): human CYP2A6, CYP2A7
- cytochrome P450 family 2 subfamily B6 (CYP2B6, K17709): human CYP2B6
- cytochrome P450 family 2 subfamily C9 (CYP2C9, K17719): human CYP2C9

Comment:
- CYP2C9, CYP2A6, CTP2B6
